EC 7.6.2.7: ABC-type taurine transporter

Other names: taurine ABC transporter; taurine-transporting ATPase
Class: Translocases (EC 7.-.-.-) > Catalysing the translocation of other compounds (EC 7.6.-.-) > Linked to the hydrolysis of a nucleoside triphosphate (EC 7.6.2.-)
Reaction catalysed:
- taurine(out) + ATP + H2O = taurine(in) + ADP + phosphate + H(+)
Rhea reactions: taurine(out) + ATP + H2O = taurine(in) + ADP + phosphate + H(+) (RHEA:14613)
Comments:
- An ATP-binding cassette (ABC) type transporter, characterized by the presence of two similar ATP-binding domains/proteins and two integral membrane domains/proteins.
- Does not undergo phosphorylation during the transport process.
- A bacterial enzyme that interacts with an extracytoplasmic substrate binding protein and mediates the high affinity uptake of taurine.
- In Escherichia coli the enzyme imports a range of sulfonates (including taurine) that can be used as a source of sulfur.
- Formerly EC 3.6.3.36.

Swiss-Prot proteins (46 in 44 organisms):
- Burkholderia cenocepacia (strain HI2424): tauB (A0KAV6)
- Burkholderia lata (strain ATCC 17760 / DSM 23089 / LMG 22485 / NCIMB 9086 / R18194 / 383): tauB (Q39CJ6)
- Burkholderia mallei (strain ATCC 23344): tauB (Q62AW4)
- Burkholderia orbicola (strain AU 1054): tauB (Q1BT84)
- Burkholderia pseudomallei (strain 1710b): tauB (Q3JKX3)
- Burkholderia pseudomallei (strain K96243): tauB (Q63JZ3)
- Burkholderia thailandensis (strain ATCC 700388 / DSM 13276 / CCUG 48851 / CIP 106301 / E264): tauB (Q2T751)
- Chromobacterium violaceum (strain ATCC 12472 / DSM 30191 / JCM 1249 / CCUG 213 / NBRC 12614 / NCIMB 9131 / NCTC 9757 / MK): tauB (Q7NU46)
- Cupriavidus necator (strain ATCC 17699 / DSM 428 / KCTC 22496 / NCIMB 10442 / H16 / Stanier 337) (Ralstonia eutropha): tauB (Q0K2U3)
- Cupriavidus pinatubonensis (strain JMP 134 / LMG 1197) (Cupriavidus necator (strain JMP 134)): tauB (Q471U2)
- Escherichia coli (strain K12): tauB (Q47538)
- Escherichia coli (strain UTI89 / UPEC): tauB (Q1RFH8)
- Escherichia coli O157:H7: tauB (Q8X5I6)
- Escherichia coli O6:H1 (strain CFT073 / ATCC 700928 / UPEC): tauB (Q8FKF5)
- Escherichia coli O6:K15:H31 (strain 536 / UPEC): tauB (Q0TKS1)
- Jannaschia sp. (strain CCS1): tauB (Q28K97)
- Mesorhizobium japonicum (strain LMG 29417 / CECT 9101 / MAFF 303099) (Mesorhizobium loti (strain MAFF 303099)): tauB (Q98DW6)
- Paraburkholderia xenovorans (strain LB400): tauB1 (Q146E7), tauB2 (Q13KX9), tauB3 (Q13IS7)
- Paracoccus pantotrophus (Thiosphaera pantotropha): tauB (Q6RH47)
- Pelagibacter ubique (strain HTCC1062): tauB (Q4FMG5)
- Pseudomonas aeruginosa (strain ATCC 15692 / DSM 22644 / CIP 104116 / JCM 14847 / LMG 12228 / 1C / PRS 101 / PAO1): tauB (Q9HX79)
- Pseudomonas aeruginosa (strain UCBPP-PA14): tauB (Q02SA6)
- Pseudomonas entomophila (strain DSM 28517 / CCUG 61470 / CECT 7985 / L48): tauB (Q1IGM2)
- Pseudomonas fluorescens (strain ATCC BAA-477 / NRRL B-23932 / Pf-5): tauB (Q4KK16)
- Pseudomonas fluorescens (strain Pf0-1): tauB (Q3KJQ7)
- Pseudomonas putida (Arthrobacter siderocapsulatus): tauB (Q8KZR4)
- Pseudomonas putida (strain ATCC 47054 / DSM 6125 / CFBP 8728 / NCIMB 11950 / KT2440): tauB (Q88RA1)
- Pseudomonas savastanoi pv. phaseolicola (strain 1448A / Race 6) (Pseudomonas syringae pv. phaseolicola (strain 1448A / Race 6)): tauB (Q48C94)
- Pseudomonas syringae pv. tomato (strain ATCC BAA-871 / DC3000): tauB (Q87UH7)
- Rhizobium etli (strain ATCC 51251 / DSM 11541 / JCM 21823 / NBRC 15573 / CFN 42): tauB (Q2K164)
- Rhizobium johnstonii (strain DSM 114642 / LMG 32736 / 3841) (Rhizobium leguminosarum bv. viciae): tauB (Q1M7R4)
- Rhizobium meliloti (strain 1021) (Ensifer meliloti) (Sinorhizobium meliloti): tauB (Q92UX0)
- Roseobacter denitrificans (strain ATCC 33942 / OCh 114) (Erythrobacter sp. (strain OCh 114)) (Roseobacter denitrificans): tauB (Q16BJ3)
- Ruegeria pomeroyi (strain ATCC 700808 / DSM 15171 / DSS-3) (Silicibacter pomeroyi): tauB (Q5LVM5)
- Shigella boydii serotype 4 (strain Sb227): tauB (Q325N3)
- Shigella dysenteriae serotype 1 (strain Sd197): tauB (Q32IZ6)
- Shigella flexneri: tauB (Q83MA0)
- Shigella flexneri serotype 5b (strain 8401): tauB (Q0T7M2)
- Shigella sonnei (strain Ss046): tauB (Q3Z542)
- Sinorhizobium fredii (strain NBRC 101917 / NGR234): tauB (Q6W2B1)
- Yersinia pestis: tauB (Q8ZJD0)
- Yersinia pestis bv. Antiqua (strain Antiqua): tauB (Q1C2S1)
- Yersinia pestis bv. Antiqua (strain Nepal516): tauB (Q1CCR9)
- Yersinia pseudotuberculosis serotype I (strain IP32953): tauB (Q664P8)
